Caption: A. The paradox of INS/IGF activity: high activity promotes growth but limits longevity.B. Signaling is regulated by phosphorylation (yellow symbols) through a highly conserved pathway, which is shown here for mammalian IGF-1. Receptor activation by ligand binding generates PIP3 and can be blocked by PTEN. AKT phosphorylation turns on a growth pathway that acts through mTOR and is blocked by 4E-BP (not shown) and turns off FOXO activity in the nucleus, which otherwise causes cell cycle arrest.
Paper: Running on empty: how p53 controls INS/IGF signaling and affects lifespan. Heidi Scrable, et al. Exp Gerontol. ;44(1-2):93-100. PMC2764313, F1
Pathway figure: Running on empty: how p53 controls INS/IGF signaling and affects lifespan
